IL5RA+CSF2RB
Organism: Homo sapiens

Ligands in cell-cell communication lists:
IL5 (Interleukin-5): listed by CellChatDB v2; IL4 signalling; secreted signaling; KEGG: hsa04060